Organism: Pseudomonas aeruginosa PAO1
Location: Cytoplasmic
General function: translation
Specific function: structural constituent of ribosome

Gene Ontology:
Component: intracellular; ribosome
Function: structural constituent of ribosome
Process: translation

Protein: 30S ribosomal protein S21 (rpsU, PA0579)